(9Z,12Z)-octadecadienoyl-CoA + FAD + H(+) = (2E,9Z,12Z)-octadecatrienoyl-CoA + FADH2
Rhea reaction RHEA:40875

Left side:
- (9Z,12Z)-octadecadienoyl-CoA [linoleoyl-CoA(4−)]: CHEBI:57383; formula C39H62N7O17P3S, charge -4; SMILES CCCCC/C=C\C/C=C\CCCCCCCC(=O)SCCNC(=O)CCNC(=O)[C@H](O)C(C)(C)COP(=O)([O-])OP(=O)([O-])OC[C@H]1O[C@@H](n2cnc3c(N)ncnc32)[C@H](O)[C@@H]1OP(=O)([O-])[O-]
- FAD [FAD(3−)]: CHEBI:57692; formula C27H30N9O15P2, charge -3; SMILES Cc1cc2nc3c(=O)[n-]c(=O)nc-3n(C[C@H](O)[C@H](O)[C@H](O)COP(=O)([O-])OP(=O)([O-])OC[C@H]3O[C@@H](n4cnc5c(N)ncnc54)[C@H](O)[C@@H]3O)c2cc1C
- H(+) [hydron]: CHEBI:15378; formula H, charge 1; SMILES [H+]
Right side:
- (2E,9Z,12Z)-octadecatrienoyl-CoA [(2E,9Z,12Z)-octadecatrienoyl-CoA(4−)]: CHEBI:77558; formula C39H60N7O17P3S, charge -4; SMILES CCCCC/C=C\C/C=C\CCCCC/C=C/C(=O)SCCNC(=O)CCNC(=O)[C@H](O)C(C)(C)COP(=O)([O-])OP(=O)([O-])OC[C@H]1O[C@@H](n2cnc3c(N)ncnc32)[C@H](O)[C@@H]1OP(=O)([O-])[O-]
- FADH2 [FADH2(2−)]: CHEBI:58307; formula C27H33N9O15P2, charge -2; SMILES Cc1cc2c(cc1C)N(C[C@H](O)[C@H](O)[C@H](O)COP(=O)([O-])OP(=O)([O-])OC[C@H]1O[C@@H](n3cnc4c(N)ncnc43)[C@H](O)[C@@H]1O)c1[nH]c(=O)[nH]c(=O)c1N2
Reaction SMILES (left to right): CCCCC/C=C\C/C=C\CCCCCCCC(=O)SCCNC(=O)CCNC(=O)[C@H](O)C(C)(C)COP(=O)([O-])OP(=O)([O-])OC[C@H]1O[C@@H](N2C=NC3=C2N=CN=C3N)[C@H](O)[C@@H]1OP(=O)([O-])[O-].CC1=CC2=C(C=C1C)N(C[C@H](O)[C@H](O)[C@H](O)COP(=O)([O-])OP(=O)([O-])OC[C@H]1O[C@@H](N3C=NC4=C3N=CN=C4N)[C@H](O)[C@@H]1O)C1=NC(=O)[N-]C(=O)C1=N2.[H+]>>CCCCC/C=C\C/C=C\CCCCC/C=C/C(=O)SCCNC(=O)CCNC(=O)[C@H](O)C(C)(C)COP(=O)([O-])OP(=O)([O-])OC[C@H]1O[C@@H](N2C=NC3=C2N=CN=C3N)[C@H](O)[C@@H]1OP(=O)([O-])[O-].CC1=CC2=C(C=C1C)N(C[C@H](O)[C@H](O)[C@H](O)COP(=O)([O-])OP(=O)([O-])OC[C@H]1O[C@@H](N3C=NC4=C3N=CN=C4N)[C@H](O)[C@@H]1O)C1=C(N2)C(=O)NC(=O)N1
Status: approved, chemically balanced.

Literature: PMID:16020546
